MNXR134377: reaction in the MetaNetX namespace

Reaction: morphine (MNXM169484) = codeine (MNXM729654)
Not balanced or not checked.
Compounds:
- morphine (MNXM169484; chebi:58097), C17H20NO3, charge 1, SMILES C[NH+]1CC[C@]23C4=C5C=CC(O)=C4O[C@H]2[C@@H](O)C=C[C@H]3[C@H]1C5
- codeine (MNXM729654; chebi:57871), C18H22NO3, charge 1, SMILES COC1=CC=C2C[C@@H]3[C@@H]4C=C[C@H](O)[C@@H]5OC1=C2[C@]45CC[NH+]3C

The same reaction in each source database:
- ModelSEED rxn02626: Morphine = Codeine
